Functional roles, each with the reactions it catalyses.

Saccharopine dehydrogenase [NAD+, L-lysine-forming] (EC 1.5.1.7)
  rxn00510: H2O + NAD + Saccharopine <=> NADH + 2-Oxoglutarate + L-Lysine + H+
Lysine 2-monooxygenase (EC 1.13.12.2)
  rxn00312: O2 + L-Lysine => H2O + CO2 + 5-Aminopentanamide
5-aminopentanamidase (EC 3.5.1.30)
  rxn01630: H2O + 5-Aminopentanamide <=> NH3 + 5-Aminopentanoate
Lysine ketoglutarate reductase (EC 1.5.1.8) (LOR) (LKR)
  rxn00511: H2O + NADP + Saccharopine <=> NADPH + 2-Oxoglutarate + L-Lysine + H+
Lysine 2,3-aminomutase (EC 5.4.3.2)
  rxn00321: L-Lysine <=> L-beta-Lysine
L-beta-lysine 5,6-aminomutase alpha subunit (EC 5.4.3.3)
  rxn02344: L-beta-Lysine <=> (3S,5S)-3,5-Diaminocaproate
L-beta-lysine 5,6-aminomutase beta subunit (EC 5.4.3.3)
  rxn02344: L-beta-Lysine <=> (3S,5S)-3,5-Diaminocaproate
Saccharopine dehydrogenase (EC 1.5.1.9)
  rxn01662: H2O + NAD + Saccharopine <=> NADH + L-Glutamate + H+ + Allysine
L-aminoadipate-semialdehyde dehydrogenase large subunit (EC 1.2.1.31)
  rxn02224: PPi + alpha-Aminoadipoyl-C6-AMP => ATP + H+ + L-2-Aminoadipate
  rxn02226: H2O + NAD + Allysine => NADH + 2 H+ + L-2-Aminoadipate
  rxn02227: H2O + NADP + Allysine => NADPH + 2 H+ + L-2-Aminoadipate
  rxn06675: NADPH + H+ + Aminoadip.-S <=> NADP + Allysine + Holo-Lys2
  rxn06802: alpha-Aminoadipoyl-C6-AMP + Holo-Lys2 <=> AMP + H+ + Aminoadip.-S
L-aminoadipate-semialdehyde dehydrogenase small subunit (EC 1.2.1.31)
  rxn02224: PPi + alpha-Aminoadipoyl-C6-AMP => ATP + H+ + L-2-Aminoadipate
  rxn02226: H2O + NAD + Allysine => NADH + 2 H+ + L-2-Aminoadipate
  rxn02227: H2O + NADP + Allysine => NADPH + 2 H+ + L-2-Aminoadipate
  rxn06675: NADPH + H+ + Aminoadip.-S <=> NADP + Allysine + Holo-Lys2
  rxn06802: alpha-Aminoadipoyl-C6-AMP + Holo-Lys2 <=> AMP + H+ + Aminoadip.-S
Saccharopine dehydrogenase [NADP , L-glutamate-forming] (EC 1.5.1.10)
  rxn01663: H2O + NADP + Saccharopine <=> NADPH + L-Glutamate + H+ + Allysine
Glutarate-semialdehyde dehydrogenase (EC 1.2.1.20)
  rxn01729: H2O + NAD + 5-Oxopentanoate => NADH + 2 H+ + Glutarate
Lysine decarboxylase 2, constitutive (EC 4.1.1.18)
  rxn00322: L-Lysine + H+ => CO2 + Cadaverine
Lysine decarboxylase, inducible (EC 4.1.1.18)
  rxn00322: L-Lysine + H+ => CO2 + Cadaverine
Lysine/cadaverine antiporter membrane protein CadB
  rxn10148: L-Lysine [outside] + H+ [outside] + Cadaverine [inside] <=> L-Lysine [inside] + H+ [inside] + Cadaverine [outside]
Delta 1-piperideine-2-carboxylate reductase (EC 1.5.1.21)
  rxn01578: NAD + L-Pipecolate <=> NADH + 2 H+ + delta1-Piperideine-2-carboxylate
  rxn01579: NADP + L-Pipecolate <=> NADPH + 2 H+ + delta1-Piperideine-2-carboxylate
L-pipecolate oxidase (1.5.3.7)
  rxn01580: O2 + L-Pipecolate => H2O2 + H+ + delta1-Piperideine-6-L-carboxylate
L-pipecolate dehydrogenase (EC 1.5.99.3)
  rxn01581: H+ + delta1-Piperideine-6-L-carboxylate + FADH2 => FAD + L-Pipecolate

Name of this SEED subsystem: Lysine degradation
Class: Amino Acids and Derivatives > Lysine, threonine, methionine, and cysteine